Nfat5: innate immunity interactions
Curated in InnateDB. Organism: Mus musculus.

Nfat forms a dimer (physical association). anti tag coimmunoprecipitation, fibroblast, kidney, PMID 12074571
Nfat5 physically associates with Ar promoter (physical association; Ar DNA). chromatin immunoprecipitation assay, PMID 20685965
Nfat5 physically associates with Ccl2 promoter (physical association; Ccl2 DNA). chromatin immunoprecipitation assay, PMID 20685965
Nfat5 physically associates with Cd24a promoter (physical association; Cd24a DNA). chromatin immunoprecipitation assay, T cell, PMID 21037089
Nfat5 physically associates with Cr2 promoter (physical association; Cr2 DNA). chromatin immunoprecipitation assay, B cell, spleen, PMID 17513763
Nfat5 physically associates with Il6 promoter (physical association; Il6 DNA). chromatin immunoprecipitation assay, macrophage, ascites, PMID 25044064
Nfat5 physically associates with Nfkbia promoter (physical association; Nfkbia DNA). chromatin immunoprecipitation assay, PMID 20685965
Nfat5 transcriptionally up-regulates Aqp1 (transcriptional regulation; Aqp1 DNA). chromatin immunoprecipitation assay, duct epithelial cell, collecting duct cell line, PMID 20639513
Nfat5 transcriptionally up-regulates Tert (transcriptional regulation; Tert DNA). chromatin immunoprecipitation assay, fibroblast, embryonic fibroblast cell line, PMID 20937271
Nfat5 transcriptionally up-regulates Tnf (transcriptional regulation; Tnf DNA). chromatin immunoprecipitation assay, PMID 20685965
Prdm1 transcriptionally down-regulates Nfat5 (transcriptional regulation). chromatin immunoprecipitation assay, keratinocyte, PMID 17846422